CTP biosynthesis via salvage pathway in Yersinia pseudotuberculosis serotype I (strain IP32953)

Class: Pyrimidine metabolism

Sub-pathway: CTP from cytidine
Step 1 of 3: Uridine kinase, gene udk (YPTB1536), UniProt Q66C70, EC 2.7.1.48
  uridine + ATP = UMP + ADP + H(+) [RHEA:16825]
  cytidine + ATP = CMP + ADP + H(+) [RHEA:24674]
  Location: Cytoplasm
  Evidence for the pathway: by sequence model
